# mannosyl-inositol-phosphoceramide inositolphosphotransferase
KEGG ortholog K22725
Symbol: IPT1
EC: 2.7.1.228

[Functional classification]
* KEGG Orthology (KO) > Not Included in Pathway or Brite > Unclassified: metabolism > Enzymes with EC numbers
* Enzymes > 2. Transferases > 2.7  Transferring phosphorus-containing groups > 2.7.1  Phosphotransferases with an alcohol group as acceptor > 2.7.1.228  mannosyl-inositol-phosphoceramide inositolphosphotransferase

[Genes in model organisms]
* Saccharomyces cerevisiae (budding yeast): IPT1

[References]
* Dickson RC et al. Synthesis of mannose-(inositol-P)2-ceramide, the major sphingolipid in Saccharomyces cerevisiae, requires the IPT1 (YDR072c) gene. J Biol Chem 272:29620-5 (1997) PMID:9368028
